Target: indoleamine 2,3-dioxygenase 2
Class: enzyme
Family: Dioxygenases
Genes: human IDO2; mouse Ido2; rat Ido2

Ligands:
example 184 [WO2014186035] (inhibitor, inhibition; pIC50 6.0; human)
tryptanthrin 5i (inhibitor, inhibition; pKi 6.0; human; PMID 27475108)
tryptanthrin 5i (inhibitor, inhibition; pIC50 6.3; human; PMID 27475108)
tryptanthrin 5i (inhibitor, inhibition; pIC50 5.7; human; PMID 27475108)